Curated chemical-gene interactions, Comparative Toxicogenomics Database
Organism: Rattus norvegicus

Effects on cell and tissue processes:
- [methylmercuric chloride affects carbohydrate metabolic process] which results in increased abundance of the compound, in Feces (PMID 31918252)

Compound: Melibiose (MeSH D008553)
